Equation: dTMP + ATP = dTDP + ADP
Left side:
- dTMP [dTMP(2−)]: CHEBI:63528; formula C10H13N2O8P, charge -2; SMILES Cc1cn([C@H]2C[C@H](O)[C@@H](COP(=O)([O-])[O-])O2)c(=O)[nH]c1=O
- ATP [ATP(4−)]: CHEBI:30616; formula C10H12N5O13P3, charge -4; SMILES Nc1ncnc2c1ncn2[C@@H]1O[C@H](COP(=O)([O-])OP(=O)([O-])OP(=O)([O-])[O-])[C@@H](O)[C@H]1O
Right side:
- dTDP [dTDP(3−)]: CHEBI:58369; formula C10H13N2O11P2, charge -3; SMILES Cc1cn([C@H]2C[C@H](O)[C@@H](COP(=O)([O-])OP(=O)([O-])[O-])O2)c(=O)[nH]c1=O
- ADP [ADP(3−)]: CHEBI:456216; formula C10H12N5O10P2, charge -3; SMILES Nc1ncnc2c1ncn2[C@@H]1O[C@H](COP(=O)([O-])OP(=O)([O-])[O-])[C@@H](O)[C@H]1O
Reaction SMILES (left to right): CC1=CN([C@H]2C[C@H](O)[C@@H](COP(=O)([O-])[O-])O2)C(=O)NC1=O.NC1=NC=NC2=C1N=CN2[C@@H]1O[C@H](COP(=O)([O-])OP(=O)([O-])OP(=O)([O-])[O-])[C@@H](O)[C@H]1O>>CC1=CN([C@H]2C[C@H](O)[C@@H](COP(=O)([O-])OP(=O)([O-])[O-])O2)C(=O)NC1=O.NC1=NC=NC2=C1N=CN2[C@@H]1O[C@H](COP(=O)([O-])OP(=O)([O-])[O-])[C@@H](O)[C@H]1O
Status: approved, chemically balanced.
Specific form of: a 2'-deoxyribonucleoside 5'-phosphate + ATP = a 2'-deoxyribonucleoside 5'-diphosphate + ADP (RHEA:11216)

Enzymes curated in Swiss-Prot (619 proteins, 617 organisms):
- Drosophila melanogaster (Fruit fly): Dtymk (A1ZB29; physiological direction left-to-right; experimental; PMID:38518117)
- Enterobacteria phage T4 (Bacteriophage T4): 1 (P04531; physiological direction left-to-right; experimental; PMID:5338507, PMID:8380573)
- Escherichia coli (strain K12): tmk (P0A720; experimental; PMID:8631667)
- Homo sapiens (Human): DTYMK (P23919; experimental; PMID:12614151, PMID:2017365, PMID:34918187, PMID:8024690, PMID:18469)
- Mycobacterium tuberculosis (strain ATCC 25618 / H37Rv): tmk (P9WKE1; experimental; PMID:11369858)
- Plasmodium falciparum (isolate 3D7): TMK (Q8I4S1; experimental; PMID:18477629, PMID:19126267, PMID:20353400, PMID:31934749)
- Saccharomyces cerevisiae (strain ATCC 204508 / S288c) (Baker's yeast): CDC8 (P00572; physiological direction left-to-right; experimental; PMID:6088527)
- Schizosaccharomyces pombe (strain 972 / ATCC 24843) (Fission yeast): tmp1 (P36590; physiological direction left-to-right; experimental; PMID:1327149)
- Vaccinia virus (strain Western Reserve) (VACV) (Vaccinia virus (strain WR)): OPG178 (Q80HT9; experimental; PMID:16336263)
- Acaryochloris marina (strain MBIC 11017): tmk (B0C3N6; by sequence model)
- Acholeplasma laidlawii (strain PG-8A): tmk (A9NEH3; by sequence model)
- Acidianus bottle-shaped virus (isolate Italy/Pozzuoli) (ABV): ORF156 (A4ZU96)
- Acidovorax sp. (strain JS42): tmk (A1W6N2; by sequence model)
- Acinetobacter baumannii (strain AB0057): tmk (B7I585; by sequence model)
- Acinetobacter baumannii (strain AB307-0294): tmk (B7GYE0; by sequence model)
- Acinetobacter baumannii (strain ACICU): tmk (B2HWQ7; by sequence model)
- Acinetobacter baumannii (strain ATCC 17978 / DSM 105126 / CIP 53.77 / LMG 1025 / NCDC KC755 / 5377): tmk (A3M7Q1; by sequence model)
- Acinetobacter baumannii (strain AYE): tmk (B0VCV4; by sequence model)
- Acinetobacter baumannii (strain SDF): tmk (B0VTL6; by sequence model)
- Acinetobacter baylyi (strain ATCC 33305 / BD413 / ADP1): tmk (Q6F9B5; by sequence model)
- Actinobacillus pleuropneumoniae serotype 3 (strain JL03): tmk (B0BSY9; by sequence model)
- Actinobacillus pleuropneumoniae serotype 5b (strain L20): tmk (A3N3B3; by sequence model)
- Actinobacillus pleuropneumoniae serotype 7 (strain AP76): tmk (B3GZ69; by sequence model)
- Actinobacillus succinogenes (strain ATCC 55618 / DSM 22257 / CCUG 43843 / 130Z): tmk (A6VQH1; by sequence model)
- Aeromonas hydrophila subsp. hydrophila (strain ATCC 7966 / DSM 30187 / BCRC 13018 / CCUG 14551 / JCM 1027 / KCTC 2358 / NCIMB 9240 / NCTC 8049): tmk (A0KKH9; by sequence model)
- Aeropyrum pernix (strain ATCC 700893 / DSM 11879 / JCM 9820 / NBRC 100138 / K1): tmk (Q9YA48)
- Afipia carboxidovorans (strain ATCC 49405 / DSM 1227 / KCTC 32145 / OM5) (Oligotropha carboxidovorans): tmk (B6JEC6; by sequence model)
- African swine fever virus (isolate Pig/Kenya/KEN-50/1950) (ASFV): TMK (P0C8F9)
- African swine fever virus (isolate Tick/South Africa/Pretoriuskop Pr4/1996) (ASFV): TMK (P0C8G1)
- African swine fever virus (isolate Warthog/Namibia/Wart80/1980) (ASFV): TMK (P0C8G2)
- African swine fever virus (strain Badajoz 1971 Vero-adapted) (Ba71V) (ASFV): TMK (P42490)
- Agrobacterium fabrum (strain C58 / ATCC 33970) (Agrobacterium tumefaciens (strain C58)): tmk (Q8UFA0; by sequence model)
- Akkermansia muciniphila (strain ATCC BAA-835 / DSM 22959 / JCM 33894 / BCRC 81048 / CCUG 64013 / CIP 107961 / Muc): tmk (B2UN87; by sequence model)
- Albidiferax ferrireducens (strain ATCC BAA-621 / DSM 15236 / T118) (Rhodoferax ferrireducens): tmk (Q21W76; by sequence model)
- Alcanivorax borkumensis (strain ATCC 700651 / DSM 11573 / NCIMB 13689 / SK2): tmk (Q0VQM6; by sequence model)
- Aliarcobacter butzleri (strain RM4018) (Arcobacter butzleri): tmk (A8ETF2; by sequence model)
- Aliivibrio fischeri (strain ATCC 700601 / ES114) (Vibrio fischeri): tmk (Q5E416; by sequence model)
- Aliivibrio fischeri (strain MJ11) (Vibrio fischeri): tmk (B5FG34; by sequence model)
- Aliivibrio salmonicida (strain LFI1238) (Vibrio salmonicida (strain LFI1238)): tmk (B6EJ04; by sequence model)
- Alkalilimnicola ehrlichii (strain ATCC BAA-1101 / DSM 17681 / MLHE-1): tmk (Q0A8S2; by sequence model)
- Alteromonas mediterranea (strain DSM 17117 / CIP 110805 / LMG 28347 / Deep ecotype): tmk (B4S1N2; by sequence model)
- Anaplasma marginale (strain Florida): tmk (B9KHK6; by sequence model)
- Anaplasma marginale (strain St. Maries): tmk (Q5PBS1; by sequence model)
- Anaplasma phagocytophilum (strain HZ): tmk (Q2GLN0; by sequence model)
- Anoxybacillus flavithermus (strain DSM 21510 / WK1): tmk (B7GFF9; by sequence model)
- Aquifex aeolicus (strain VF5): tmk (O67099)
- Arabidopsis thaliana (Mouse-ear cress): ZEU1 (Q0WW55; curator inference)
- Archaeoglobus fulgidus (strain ATCC 49558 / DSM 4304 / JCM 9628 / NBRC 100126 / VC-16): tmk (O30175)
- Aster yellows witches'-broom phytoplasma (strain AYWB): tmk (Q2NIY4; by sequence model)
- Bacillus anthracis: tmk (Q81W11; by sequence model)
- Bacillus anthracis (strain A0248): tmk (C3P9H5; by sequence model)
- Bacillus anthracis (strain CDC 684 / NRRL 3495): tmk (C3LJ02; by sequence model)
- Bacillus cereus (strain 03BB102): tmk (C1ES32; by sequence model)
- Bacillus cereus (strain AH187): tmk (B7HPU1; by sequence model)
- Bacillus cereus (strain ATCC 10987 / NRS 248): tmk (Q73FH8; by sequence model)
- Bacillus cereus (strain ATCC 14579 / DSM 31 / CCUG 7414 / JCM 2152 / NBRC 15305 / NCIMB 9373 / NCTC 2599 / NRRL B-3711): tmk (Q81JB5; by sequence model)
- Bacillus cereus (strain B4264): tmk (B7HIJ8; by sequence model)
- Bacillus cereus (strain G9842): tmk (B7ISU0; by sequence model)
- Bacillus cereus (strain Q1): tmk (B9IZB3; by sequence model)
- Bacillus cereus (strain ZK / E33L): tmk (Q63HH8; by sequence model)
- Bacillus cytotoxicus (strain DSM 22905 / CIP 110041 / 391-98 / NVH 391-98): tmk (A7GJU2; by sequence model)
- Bacillus licheniformis (strain ATCC 14580 / DSM 13 / JCM 2505 / CCUG 7422 / NBRC 12200 / NCIMB 9375 / NCTC 10341 / NRRL NRS-1264 / Gibson 46): tmk (Q65PJ3; by sequence model)
- Bacillus mycoides (strain KBAB4) (Bacillus weihenstephanensis): tmk (A9VN43; by sequence model)
- Bacillus pumilus (strain SAFR-032): tmk (A8F8Z5; by sequence model)
- Bacillus subtilis (strain 168): tmk (P37537)
- Bacillus thuringiensis (strain Al Hakam): tmk (A0R8A3; by sequence model)
- Bacillus thuringiensis subsp. konkukian (strain 97-27): tmk (Q6HPY6; by sequence model)
- Bacillus velezensis (strain DSM 23117 / BGSC 10A6 / LMG 26770 / FZB42) (Bacillus amyloliquefaciens subsp. plantarum): tmk (A7Z0F1; by sequence model)
- Bartonella henselae (strain ATCC 49882 / DSM 28221 / CCUG 30454 / Houston 1) (Rochalimaea henselae): tmk (Q6G5D6; by sequence model)
- Bartonella quintana (strain Toulouse) (Rochalimaea quintana): tmk (Q6FZU8; by sequence model)
- Baumannia cicadellinicola subsp. Homalodisca coagulata: tmk (Q1LT42; by sequence model)
- Bdellovibrio bacteriovorus (strain ATCC 15356 / DSM 50701 / NCIMB 9529 / HD100): tmk (Q6MP28; by sequence model)
- Bifidobacterium adolescentis (strain ATCC 15703 / DSM 20083 / NCTC 11814 / E194a): tmk (A0ZZR0; by sequence model)
- Bifidobacterium longum (strain DJO10A): tmk (B3DUA1; by sequence model)
- Bifidobacterium longum (strain NCC 2705): tmk (Q8G6Z6; by sequence model)
- Bifidobacterium longum subsp. infantis (strain ATCC 15697 / DSM 20088 / JCM 1222 / NCTC 11817 / S12): tmk (B7GT80; by sequence model)
- Blochmanniella floridana: tmk (Q7VR23; by sequence model)
- Blochmanniella pennsylvanica (strain BPEN): tmk (Q492Q6; by sequence model)
- Bordetella bronchiseptica (strain ATCC BAA-588 / NCTC 13252 / RB50) (Alcaligenes bronchisepticus): tmk (Q7WJ63; by sequence model)
- Bordetella parapertussis (strain 12822 / ATCC BAA-587 / NCTC 13253): tmk (Q7WA31; by sequence model)
- Bordetella pertussis (strain Tohama I / ATCC BAA-589 / NCTC 13251): tmk (Q7VXD2; by sequence model)
- Bordetella petrii (strain ATCC BAA-461 / DSM 12804 / CCUG 43448 / CIP 107267 / Se-1111R): tmk (A9INL0; by sequence model)
- Brachyspira hyodysenteriae (strain ATCC 49526 / WA1): tmk (C0R1X1; by sequence model)
- Bradyrhizobium diazoefficiens (strain JCM 10833 / BCRC 13528 / IAM 13628 / NBRC 14792 / USDA 110): tmk (Q89LM5; by sequence model)
- Bradyrhizobium sp. (strain BTAi1 / ATCC BAA-1182): tmk (A5EJ24; by sequence model)
- Bradyrhizobium sp. (strain ORS 278): tmk (A4YUL6; by sequence model)
- Brucella abortus (strain S19): tmk (B2S5K6; by sequence model)
- Brucella canis (strain ATCC 23365 / NCTC 10854 / RM-666): tmk (A9MB09; by sequence model)
- Brucella melitensis biotype 1 (strain ATCC 23456 / CCUG 17765 / NCTC 10094 / 16M): tmk (Q8YH15; by sequence model)
- Brucella melitensis biotype 2 (strain ATCC 23457): tmk (C0RIW8; by sequence model)
- Brucella ovis (strain ATCC 25840 / 63/290 / NCTC 10512): tmk (A5VQD7; by sequence model)
- Brucella suis (strain ATCC 23445 / NCTC 10510): tmk (B0CGE4; by sequence model)
- Brucella suis biovar 1 (strain 1330): tmk (Q8G0U3; by sequence model)
- Buchnera aphidicola subsp. Acyrthosiphon pisum (strain APS) (Acyrthosiphon pisum symbiotic bacterium): tmk (P57434)
- Buchnera aphidicola subsp. Baizongia pistaciae (strain Bp): tmk (P59500; by sequence model)
- Buchnera aphidicola subsp. Schizaphis graminum (strain Sg): tmk (Q8K9J3; by sequence model)
- Burkholderia ambifaria (strain ATCC BAA-244 / DSM 16087 / CCUG 44356 / LMG 19182 / AMMD) (Burkholderia cepacia (strain AMMD)): tmk (Q0BEN7; by sequence model)
- Burkholderia ambifaria (strain MC40-6): tmk (B1YRL3; by sequence model)
- Burkholderia cenocepacia (strain ATCC BAA-245 / DSM 16553 / LMG 16656 / NCTC 13227 / J2315 / CF5610) (Burkholderia cepacia (strain J2315)): tmk (B4EBJ2; by sequence model)
- Burkholderia cenocepacia (strain HI2424): tmk (A0K817; by sequence model)
- Burkholderia lata (strain ATCC 17760 / DSM 23089 / LMG 22485 / NCIMB 9086 / R18194 / 383): tmk (Q39FH9; by sequence model)
- Burkholderia mallei (strain ATCC 23344): tmk (Q62JN9; by sequence model)
- Burkholderia mallei (strain NCTC 10229): tmk (A2SBK1; by sequence model)
- Burkholderia mallei (strain NCTC 10247): tmk (A3MKF7; by sequence model)
- Burkholderia mallei (strain SAVP1): tmk (A1V4T2; by sequence model)
- Burkholderia orbicola (strain AU 1054): tmk (Q1BH55; by sequence model)
- Burkholderia orbicola (strain MC0-3): tmk (B1JTS0; by sequence model)
- Burkholderia pseudomallei (strain 1106a): tmk (A3NW63; by sequence model)
- Burkholderia pseudomallei (strain 1710b): tmk (Q3JRG5; by sequence model)
- Burkholderia pseudomallei (strain 668): tmk (A3NAE5; by sequence model)
- Burkholderia pseudomallei (strain K96243): tmk (Q63V08; by sequence model)
- Burkholderia thailandensis (strain ATCC 700388 / DSM 13276 / CCUG 48851 / CIP 106301 / E264): tmk (Q2SWM4; by sequence model)
- Burkholderia vietnamiensis (strain G4 / LMG 22486) (Burkholderia cepacia (strain R1808)): tmk (A4JEW8; by sequence model)
- Caenorhabditis elegans: dtmk-1 (Q22018)
- Caldanaerobacter subterraneus subsp. tengcongensis (strain DSM 15242 / JCM 11007 / NBRC 100824 / MB4) (Thermoanaerobacter tengcongensis): tmk (Q8RDE6; by sequence model)
- Caldicellulosiruptor saccharolyticus (strain ATCC 43494 / DSM 8903 / Tp8T 6331): tmk (A4XHH4; by sequence model)
- Caldivirga maquilingensis (strain ATCC 700844 / DSM 13496 / JCM 10307 / IC-167): tmk (A8MB58; by sequence model)
- Camelpox virus (strain CMS): TMK (Q8QQ21)
- Camelpox virus (strain M-96): TMK (Q8V2K9)
- Campylobacter concisus (strain 13826): tmk (A7ZDK0; by sequence model)
- Campylobacter curvus (strain 525.92): tmk (A7GYH0; by sequence model)
- Campylobacter fetus subsp. fetus (strain 82-40): tmk (A0RPD2; by sequence model)
- Campylobacter hominis (strain ATCC BAA-381 / DSM 21671 / CCUG 45161 / LMG 19568 / NCTC 13146 / CH001A): tmk (A7I1U4; by sequence model)
- Campylobacter jejuni (strain RM1221): tmk (Q5HV26; by sequence model)
- Campylobacter jejuni subsp. doylei (strain ATCC BAA-1458 / RM4099 / 269.97): tmk (A7H476; by sequence model)
- Campylobacter jejuni subsp. jejuni serotype O:2 (strain ATCC 700819 / NCTC 11168): tmk (Q9PPF3)
- Campylobacter jejuni subsp. jejuni serotype O:23/36 (strain 81-176): tmk (A1VZB4; by sequence model)
- Campylobacter jejuni subsp. jejuni serotype O:6 (strain 81116 / NCTC 11828): tmk (A8FLH9; by sequence model)
- Campylobacter lari (strain RM2100 / D67 / ATCC BAA-1060): tmk (B9KG87; by sequence model)
- Carboxydothermus hydrogenoformans (strain ATCC BAA-161 / DSM 6008 / Z-2901): tmk (Q3AG12; by sequence model)
- Caulobacter vibrioides (strain ATCC 19089 / CIP 103742 / CB 15) (Caulobacter crescentus): tmk (Q9RQJ9)
- Cereibacter sphaeroides (strain ATCC 17023 / DSM 158 / JCM 6121 / CCUG 31486 / LMG 2827 / NBRC 12203 / NCIMB 8253 / ATH 2.4.1.) (Rhodobacter sphaeroides): tmk (Q3J0G1; by sequence model)
- Cereibacter sphaeroides (strain ATCC 17029 / ATH 2.4.9) (Rhodobacter sphaeroides): tmk (A3PLT9; by sequence model)
- Cereibacter sphaeroides (strain KD131 / KCTC 12085) (Rhodobacter sphaeroides): tmk (B9KKV1; by sequence model)
- Chelativorans sp. (strain BNC1): tmk (Q11HZ9; by sequence model)
- Chlamydia abortus (strain DSM 27085 / S26/3) (Chlamydophila abortus): tmk (Q5L5Y4; by sequence model)
- Chlamydia caviae (strain ATCC VR-813 / DSM 19441 / 03DC25 / GPIC) (Chlamydophila caviae): tmk (Q823B7; by sequence model)
- Chlamydia felis (strain Fe/C-56) (Chlamydophila felis): tmk (Q254L6; by sequence model)
- Chlamydia muridarum (strain MoPn / Nigg): tmk (Q9PKK5)
- Chlamydia pneumoniae (Chlamydophila pneumoniae): tmk (Q9Z8R5)
- Chlamydia trachomatis serovar A (strain ATCC VR-571B / DSM 19440 / HAR-13): tmk (Q3KMH4; by sequence model)
- Chlamydia trachomatis serovar D (strain ATCC VR-885 / DSM 19411 / UW-3/Cx): tmk (O84191)
- Chlamydia trachomatis serovar L2 (strain ATCC VR-902B / DSM 19102 / 434/Bu): tmk (B0B9T8; by sequence model)
- Chlamydia trachomatis serovar L2b (strain UCH-1/proctitis): tmk (B0BBG8; by sequence model)
- Chlorobaculum parvum (strain DSM 263 / NCIMB 8327) (Chlorobium vibrioforme subsp. thiosulfatophilum): tmk (B3QP81; by sequence model)
- Chlorobaculum tepidum (strain ATCC 49652 / DSM 12025 / NBRC 103806 / TLS) (Chlorobium tepidum): tmk (Q8KCU7; by sequence model)
- Chlorobium chlorochromatii (strain CaD3): tmk (Q3AS37; by sequence model)
- Chlorobium limicola (strain DSM 245 / NBRC 103803 / 6330): tmk (B3EDD6; by sequence model)
- Chlorobium luteolum (strain DSM 273 / BCRC 81028 / 2530) (Pelodictyon luteolum): tmk (Q3B3B1; by sequence model)
- Chlorobium phaeobacteroides (strain DSM 266 / SMG 266 / 2430): tmk (A1BGY2; by sequence model)
- Chlorobium phaeovibrioides (strain DSM 265 / 1930) (Prosthecochloris vibrioformis (strain DSM 265)): tmk (A4SF00; by sequence model)
- Chromobacterium violaceum (strain ATCC 12472 / DSM 30191 / JCM 1249 / CCUG 213 / NBRC 12614 / NCIMB 9131 / NCTC 9757 / MK): tmk (Q7NRQ7; by sequence model)
- Chromohalobacter israelensis (strain ATCC BAA-138 / DSM 3043 / CIP 106854 / NCIMB 13768 / 1H11) (Chromohalobacter salexigens): tmk (Q1QX49; by sequence model)
- Citrifermentans bemidjiense (strain ATCC BAA-1014 / DSM 16622 / JCM 12645 / Bem) (Geobacter bemidjiensis): tmk (B5E9M9; by sequence model)
- Citrobacter koseri (strain ATCC BAA-895 / CDC 4225-83 / SGSC4696): tmk (A8AHX4; by sequence model)
- Clavibacter michiganensis subsp. michiganensis (strain NCPPB 382): tmk (A5CPG8; by sequence model)
- Clavibacter sepedonicus (Clavibacter michiganensis subsp. sepedonicus): tmk (B0RAE3; by sequence model)
- Clostridium beijerinckii (strain ATCC 51743 / NCIMB 8052) (Clostridium acetobutylicum): tmk (A6LPM3; by sequence model)
- Clostridium novyi (strain NT): tmk (A0Q3M5; by sequence model)
- Colwellia psychrerythraea (strain 34H / ATCC BAA-681) (Vibrio psychroerythus): tmk (Q482J5; by sequence model)
- Coprothermobacter proteolyticus (strain ATCC 35245 / DSM 5265 / OCM 4 / BT): tmk (B5Y7S6; by sequence model)
- Cowpox virus (strain Brighton Red) (CPV): TMK (Q8QMQ7)
- Cowpox virus (strain GRI-90 / Grishak) (CPV): TMK (Q80DS7)
- Coxiella burnetii (strain RSA 493 / Nine Mile phase I): tmk (Q83E35; by sequence model)
- Cronobacter sakazakii (strain ATCC BAA-894) (Enterobacter sakazakii): tmk (A7MFR1; by sequence model)
- Cupriavidus metallidurans (strain ATCC 43123 / DSM 2839 / NBRC 102507 / CH34) (Ralstonia metallidurans): tmk (Q1LMB9; by sequence model)
- Cupriavidus necator (strain ATCC 17699 / DSM 428 / KCTC 22496 / NCIMB 10442 / H16 / Stanier 337) (Ralstonia eutropha): tmk (Q0KBC0; by sequence model)
- Cupriavidus pinatubonensis (strain JMP 134 / LMG 1197) (Cupriavidus necator (strain JMP 134)): tmk (Q471X9; by sequence model)
- Cupriavidus taiwanensis (strain DSM 17343 / BCRC 17206 / CCUG 44338 / CIP 107171 / LMG 19424 / R1) (Ralstonia taiwanensis (strain LMG 19424)): tmk (B3R181; by sequence model)
- Cutibacterium acnes (strain DSM 16379 / KPA171202) (Propionibacterium acnes): tmk (Q6AB62; by sequence model)
- Cyanothece sp. (strain PCC 7425 / ATCC 29141): tmk (B8HXT9; by sequence model)
- Danio rerio (Zebrafish) (Brachydanio rerio): dtymk (Q3B752; by similarity)
- Dechloromonas aromatica (strain RCB): tmk (Q47DZ5; by sequence model)
- Dehalococcoides mccartyi (strain ATCC BAA-2100 / JCM 16839 / KCTC 5957 / BAV1): tmk (A5FR84; by sequence model)
- Dehalococcoides mccartyi (strain ATCC BAA-2266 / KCTC 15142 / 195) (Dehalococcoides ethenogenes (strain 195)): tmk (Q3Z8D9; by sequence model)
- Dehalococcoides mccartyi (strain CBDB1): tmk (Q3ZXD8; by sequence model)
- Deinococcus radiodurans (strain ATCC 13939 / DSM 20539 / JCM 16871 / CCUG 27074 / LMG 4051 / NBRC 15346 / NCIMB 9279 / VKM B-1422 / R1): tmk (Q9RY40)
- Desulforamulus reducens (strain ATCC BAA-1160 / DSM 100696 / MI-1) (Desulfotomaculum reducens): tmk (A4J0K6; by sequence model)
- Desulforapulum autotrophicum (strain ATCC 43914 / DSM 3382 / VKM B-1955 / HRM2) (Desulfobacterium autotrophicum): tmk (C0QI33; by sequence model)
- Desulforudis audaxviator (strain MP104C): tmk (B1I165; by sequence model)
- Desulfosudis oleivorans (strain DSM 6200 / JCM 39069 / Hxd3) (Desulfococcus oleovorans): tmk (A8ZXL3; by sequence model)
- Desulfotalea psychrophila (strain LSv54 / DSM 12343): tmk (Q6AJE2; by sequence model)
- Desulfovibrio desulfuricans (strain ATCC 27774 / DSM 6949 / MB): tmk (B8J2G0; by sequence model)
- Dichelobacter nodosus (strain VCS1703A): tmk (A5EXE3; by sequence model)
- Dictyostelium discoideum (Social amoeba): dtymk (Q54GN2; by similarity)
- Dinoroseobacter shibae (strain DSM 16493 / NCIMB 14021 / DFL 12): tmk (A8LRW0; by sequence model)
- Ectopseudomonas mendocina (strain ymp) (Pseudomonas mendocina): tmk (A4XST1; by sequence model)
- Ectromelia virus (strain Moscow) (ECTV) (Mousepox virus): TMK (Q8JL72)
- Edwardsiella ictaluri (strain 93-146): tmk (C5B8G5; by sequence model)
- Ehrlichia canis (strain Jake): tmk (Q3YR44; by sequence model)
- Ehrlichia chaffeensis (strain ATCC CRL-10679 / Arkansas): tmk (Q2GHN3; by sequence model)
- Ehrlichia ruminantium (strain Gardel): tmk (Q5FG91; by sequence model)
- Ehrlichia ruminantium (strain Welgevonden): tmk (Q5HAD6; by sequence model)
- Ehrlichia sennetsu (strain ATCC VR-367 / Miyayama) (Neorickettsia sennetsu): tmk (Q2GDL6; by sequence model)
- Enterobacter sp. (strain 638): tmk (A4W9B2; by sequence model)
- Enterococcus faecalis (strain ATCC 700802 / V583): tmk (Q830L6; by sequence model)
- Erwinia tasmaniensis (strain DSM 17950 / CFBP 7177 / CIP 109463 / NCPPB 4357 / Et1/99): tmk (B2VDK3; by sequence model)
- Escherichia coli (strain 55989 / EAEC): tmk (B7LG31; by sequence model)
- Escherichia coli (strain ATCC 8739 / DSM 1576 / NBRC 3972 / NCIMB 8545 / WDCM 00012 / Crooks): tmk (B1IUG7; by sequence model)
- Escherichia coli (strain K12 / DH10B): tmk (B1XA08; by sequence model)
- Escherichia coli (strain K12 / MC4100 / BW2952): tmk (C4ZS38; by sequence model)
- Escherichia coli (strain SE11): tmk (B6I9H5; by sequence model)
- Escherichia coli (strain SMS-3-5 / SECEC): tmk (B1LI47; by sequence model)
- Escherichia coli (strain UTI89 / UPEC): tmk (Q1RD57; by sequence model)
- Escherichia coli O127:H6 (strain E2348/69 / EPEC): tmk (B7UPB4; by sequence model)
- Escherichia coli O139:H28 (strain E24377A / ETEC): tmk (A7ZKK1; by sequence model)
- Escherichia coli O157:H7: tmk (Q8X8H6; by sequence model)
- Escherichia coli O157:H7 (strain EC4115 / EHEC): tmk (B5YVW6; by sequence model)
- Escherichia coli O17:K52:H18 (strain UMN026 / ExPEC): tmk (B7NAX6; by sequence model)
- Escherichia coli O1:K1 / APEC: tmk (A1A9Z2; by sequence model)
- Escherichia coli O45:K1 (strain S88 / ExPEC): tmk (B7MJ85; by sequence model)
- Escherichia coli O6:H1 (strain CFT073 / ATCC 700928 / UPEC): tmk (Q8FIN9; by sequence model)
- Escherichia coli O6:K15:H31 (strain 536 / UPEC): tmk (Q0TIX6; by sequence model)
- Escherichia coli O7:K1 (strain IAI39 / ExPEC): tmk (B7NKI2; by sequence model)
- Escherichia coli O8 (strain IAI1): tmk (B7LX32; by sequence model)
- Escherichia coli O81 (strain ED1a): tmk (B7MTM8; by sequence model)
- Escherichia coli O9:H4 (strain HS): tmk (A7ZZ55; by sequence model)
- Escherichia fergusonii (strain ATCC 35469 / DSM 13698 / CCUG 18766 / IAM 14443 / JCM 21226 / LMG 7866 / NBRC 102419 / NCTC 12128 / CDC 0568-73): tmk (B7LT40; by sequence model)
- Escherichia phage RB69 (Bacteriophage RB69): 1 (Q7Y4Y9; physiological direction left-to-right; by similarity)
- Exiguobacterium artemiae (strain DSM 17290 / CCUG 55495 / CIP 109462 / JCM 13490 / 255-15) (Exiguobacterium sibiricum): tmk (B1YGD3; by sequence model)
- Exiguobacterium sp. (strain ATCC BAA-1283 / AT1b): tmk (C4KZW9; by sequence model)
- Fervidobacterium nodosum (strain ATCC 35602 / DSM 5306 / Rt17-B1): tmk (A7HKW8; by sequence model)
- Finegoldia magna (strain ATCC 29328 / DSM 20472 / WAL 2508) (Peptostreptococcus magnus): tmk (B0S2F7; by sequence model)
- Francisella philomiragia subsp. philomiragia (strain ATCC 25017 / CCUG 19701 / FSC 153 / O#319-036): tmk (B0TWY5; by sequence model)
- Francisella tularensis subsp. holarctica (strain FTNF002-00 / FTA): tmk (A7NE29; by sequence model)
- Francisella tularensis subsp. holarctica (strain LVS): tmk (Q2A1V7; by sequence model)
- Francisella tularensis subsp. holarctica (strain OSU18): tmk (Q0BKK1; by sequence model)
- Francisella tularensis subsp. mediasiatica (strain FSC147): tmk (B2SF22; by sequence model)
- Francisella tularensis subsp. novicida (strain ATCC 15482 / CCUG 33449 / U112): tmk (A0Q893; by sequence model)
- Francisella tularensis subsp. tularensis (strain FSC 198): tmk (Q14JV8; by sequence model)
- Francisella tularensis subsp. tularensis (strain SCHU S4 / Schu 4): tmk (Q5NIF5; by sequence model)
- Francisella tularensis subsp. tularensis (strain WY96-3418): tmk (A4IW74; by sequence model)
- Geobacillus kaustophilus (strain HTA426): tmk (Q5L3W9; by sequence model)
- Geobacillus sp. (strain WCH70): tmk (C5D352; by sequence model)
- Geobacillus thermodenitrificans (strain NG80-2): tmk (A4IJA6; by sequence model)
- Geobacter sp. (strain M21): tmk (C6E2H4; by sequence model)
- Geobacter sulfurreducens (strain ATCC 51573 / DSM 12127 / PCA): tmk (Q74AX0; by sequence model)
- Geotalea daltonii (strain DSM 22248 / JCM 15807 / FRC-32) (Geobacter daltonii): tmk (B9M910; by sequence model)
- Geotalea uraniireducens (strain Rf4) (Geobacter uraniireducens): tmk (A5G696; by sequence model)
- Glaesserella parasuis serovar 5 (strain SH0165) (Haemophilus parasuis): tmk (B8F7G0; by sequence model)
- Gloeobacter violaceus (strain ATCC 29082 / PCC 7421): tmk (Q7NMT7; by sequence model)
- Gluconobacter oxydans (strain 621H) (Gluconobacter suboxydans): tmk (Q5FUU6; by sequence model)
- Haemophilus ducreyi (strain 35000HP / ATCC 700724): tmk (Q7VKH4; by sequence model)
- Haemophilus influenzae (strain ATCC 51907 / DSM 11121 / KW20 / Rd): tmk (P44719)
- Haemophilus influenzae (strain PittEE): tmk (A5UA33; by sequence model)
- Haemophilus influenzae (strain PittGG): tmk (A5UGW7; by sequence model)
- Hahella chejuensis (strain KCTC 2396): tmk (Q2SK46; by sequence model)
- Halalkalibacterium halodurans (strain ATCC BAA-125 / DSM 18197 / FERM 7344 / JCM 9153 / C-125) (Bacillus halodurans): tmk (Q9KGL9)
- Haloarcula marismortui (strain ATCC 43049 / DSM 3752 / JCM 8966 / VKM B-1809) (Halobacterium marismortui): tmk (Q5UXM3; by sequence model)
- Halobacterium salinarum (strain ATCC 29341 / DSM 671 / R1): tmk (B0R6P3; by sequence model)
- Halobacterium salinarum (strain ATCC 700922 / JCM 11081 / NRC-1) (Halobacterium halobium): tmk (Q9HNV4)
- Halorhodospira halophila (strain DSM 244 / SL1) (Ectothiorhodospira halophila (strain DSM 244 / SL1)): tmk (A1WSY9; by sequence model)
- Halorubrum lacusprofundi (strain ATCC 49239 / DSM 5036 / JCM 8891 / ACAM 34): tmk (B9LQ28; by sequence model)
- Halothermothrix orenii (strain H 168 / OCM 544 / DSM 9562): tmk (B8CZT1; by sequence model)
- Hamiltonella defensa subsp. Acyrthosiphon pisum (strain 5AT): tmk (C4K3R2; by sequence model)
- Helicobacter acinonychis (strain Sheeba): tmk (Q17V96; by sequence model)
- Helicobacter hepaticus (strain ATCC 51449 / 3B1): tmk (Q7VGF9; by sequence model)
- Helicobacter pylori (strain ATCC 700392 / 26695) (Campylobacter pylori): tmk (O26009)
- Helicobacter pylori (strain DSM 105292 / G27): tmk (B5Z993; by sequence model)
- Helicobacter pylori (strain HPAG1): tmk (Q1CRB6; by sequence model)
- Helicobacter pylori (strain J99 / ATCC 700824) (Campylobacter pylori J99): tmk (Q9ZJE5)
- Helicobacter pylori (strain P12): tmk (B6JNX2; by sequence model)
- Helicobacter pylori (strain Shi470): tmk (B2UVL9; by sequence model)
- Herminiimonas arsenicoxydans: tmk (A4G4Y1; by sequence model)
- Herpetosiphon aurantiacus (strain ATCC 23779 / DSM 785 / 114-95): tmk (A9AV71; by sequence model)
- Histophilus somni (strain 129Pt) (Haemophilus somnus): tmk (Q0I5J0; by sequence model)
- Histophilus somni (strain 2336) (Haemophilus somnus): tmk (B0URV9; by sequence model)
- Idiomarina loihiensis (strain ATCC BAA-735 / DSM 15497 / L2-TR): tmk (Q5QZ32; by sequence model)
- Invertebrate iridescent virus 6 (IIV-6) (Chilo iridescent virus): IIV6-251L (Q91FS1)
- Jannaschia sp. (strain CCS1): tmk (Q28SW8; by sequence model)
- Janthinobacterium sp. (strain Marseille) (Minibacterium massiliensis): tmk (A6SZH9; by sequence model)
- Klebsiella pneumoniae subsp. pneumoniae (strain ATCC 700721 / MGH 78578): tmk (A6T7F8; by sequence model)
- Klebsiella variicola (strain 342) (Klebsiella pneumoniae): tmk (B5XXH2; by sequence model)
- Kosmotoga olearia (strain ATCC BAA-1733 / DSM 21960 / TBF 19.5.1): tmk (C5CHP2; by sequence model)
- Lacticaseibacillus casei (strain BL23) (Lactobacillus casei): tmk (B3W9Y8; by sequence model)
- Lacticaseibacillus paracasei (strain ATCC 334 / BCRC 17002 / CCUG 31169 / CIP 107868 / KCTC 3260 / NRRL B-441) (Lactobacillus paracasei): tmk (Q035W9; by sequence model)
- Lactiplantibacillus plantarum (strain ATCC BAA-793 / NCIMB 8826 / WCFS1) (Lactobacillus plantarum): tmk (Q88YP6; by sequence model)
- Lactobacillus acidophilus (strain ATCC 700396 / NCK56 / N2 / NCFM): tmk (Q5FM02; by sequence model)
- Lactobacillus delbrueckii subsp. bulgaricus (strain ATCC 11842 / DSM 20081 / BCRC 10696 / JCM 1002 / NBRC 13953 / NCIMB 11778 / NCTC 12712 / WDCM 00102 / Lb 14): tmk (Q1G923; by sequence model)
- Lactobacillus delbrueckii subsp. bulgaricus (strain ATCC BAA-365 / Lb-18): tmk (Q048W8; by sequence model)
- Lactobacillus helveticus (strain DPC 4571): tmk (A8YTF9; by sequence model)
- Lactobacillus johnsonii (strain CNCM I-12250 / La1 / NCC 533): tmk (Q74KZ7; by sequence model)
- Lactococcus lactis subsp. cremoris (strain MG1363): tmk (A2RIC4; by sequence model)
- Lactococcus lactis subsp. cremoris (strain SK11): tmk (Q031S3; by sequence model)
- Lactococcus lactis subsp. lactis (strain IL1403) (Streptococcus lactis): tmk (Q9CIG4)
- Latilactobacillus sakei subsp. sakei (strain 23K) (Lactobacillus sakei subsp. sakei): tmk (Q38YT6; by sequence model)
- Lawsonia intracellularis (strain PHE/MN1-00): tmk (Q1MQB3; by sequence model)
- Legionella pneumophila (strain Corby): tmk (A5IBP1; by sequence model)
- Legionella pneumophila (strain Lens): tmk (Q5WWU9; by sequence model)
- Legionella pneumophila (strain Paris): tmk (Q5X5G6; by sequence model)
- Legionella pneumophila subsp. pneumophila (strain Philadelphia 1 / ATCC 33152 / DSM 7513): tmk (Q5ZVP1; by sequence model)
- Leifsonia xyli subsp. xyli (strain CTCB07): tmk (Q6AGT5; by sequence model)
- Leptospira borgpetersenii serovar Hardjo-bovis (strain JB197): tmk (Q04UJ2; by sequence model)
- Leptospira borgpetersenii serovar Hardjo-bovis (strain L550): tmk (Q04YY2; by sequence model)
- Leptospira interrogans serogroup Icterohaemorrhagiae serovar Lai (strain 56601): tmk (Q8F7Y6; by sequence model)
- Leptospira interrogans serogroup Icterohaemorrhagiae serovar copenhageni (strain Fiocruz L1-130): tmk (Q72NL9; by sequence model)
- Leuconostoc citreum (strain KM20): tmk (B1MVT4; by sequence model)
- Leuconostoc mesenteroides subsp. mesenteroides (strain ATCC 8293 / DSM 20343 / BCRC 11652 / CCM 1803 / JCM 6124 / NCDO 523 / NBRC 100496 / NCIMB 8023 / NCTC 12954 / NRRL B-1118 / 37Y): tmk (Q03ZG6; by sequence model)
- Levilactobacillus brevis (strain ATCC 367 / BCRC 12310 / CIP 105137 / JCM 1170 / LMG 11437 / NCIMB 947 / NCTC 947) (Lactobacillus brevis): tmk (Q03SS3; by sequence model)
- Ligilactobacillus salivarius (strain UCC118) (Lactobacillus salivarius): tmk (Q1WSU7; by sequence model)
- Limosilactobacillus fermentum (strain NBRC 3956 / LMG 18251) (Lactobacillus fermentum): tmk (B2GAE1; by sequence model)

Enzyme classification: EC 2.7.4.12, T2-induced deoxynucleotide kinase; EC 2.7.4.9, dTMP kinase
Gene Ontology function: GO:0004798 dTMP kinase activity
Cross-references: EcoCyc DTMPKI-RXN; MetaCyc DTMPKI-RXN; Reactome R-HSA-73635.6; Reactome R-HSA-75126.6; KEGG R02094
Rhea entry RHEA:13517. (part 1 of 2)
